Organism: Plasmodium falciparum 3D7
Source: Malaria Parasite Metabolic Pathways (MPMP)

Proteins in the map:
- PF3D7_1471100: exported protein 2

Pathway name: FP2a trafficking pathway to the food vacuole

Category: Physiology > Intracellular traffic
